Adenosine deaminase (AAH1, YNL141W, UniProt P53909); also called Adenosine aminohydrolase

Organism: Saccharomyces cerevisiae S288C
EC: 3.5.4.2
Location: Cytoplasm. Nucleus
General function: Involved in deaminase activity
Specific function: Adenosine + H(2)O = inosine + NH(3)

Pathways:
Purine metabolism (ec00230)

Reactions:
water + hydron + Adenine => Hypoxanthine + Ammonium
Adenosine + water + hydron => Ammonium + Inosine
water + hydron + 2'-Deoxyadenosine => 2'-Deoxyinosine + Ammonium

Metabolites:
Adenosine; Ammonia; Ammonium; 2'-Deoxyadenosine; Inosine; Hypoxanthine; 2'-Deoxyinosine; hydron; Adenine; water

Gene Ontology:
Function: deaminase activity; hydrolase activity; hydrolase activity, acting on carbon-nitrogen (but not peptide) bonds; hydrolase activity, acting on carbon-nitrogen (but not peptide) bonds, in cyclic amidines; adenosine deaminase activity; catalytic activity
Process: metabolic process; nitrogen compound metabolic process; cellular nitrogen compound metabolic process; nucleobase, nucleoside, nucleotide and nucleic acid metabolic process; nucleobase, nucleoside and nucleotide metabolic process; nucleoside phosphate metabolic process; nucleotide metabolic process; purine nucleotide metabolic process; purine nucleotide biosynthetic process; purine nucleoside monophosphate biosynthetic process; purine ribonucleoside monophosphate biosynthetic process

References:
PMID 14562095, PMID 8619318, PMID 14562106, PMID 1577682, PMID 17517885, PMID 9169873, PMID 14643670